ADA: pathway-derived functional interactions
Reactome functional interaction network. Organism: Homo sapiens.

- ADA is acted on by [expression control] LEF1, NFIC, SP1.